Class: enzyme

Ligands:
- CTA091 (inhibitor, inhibition; pIC50 6.3; human; PMID 15615534)

Target: CYP27B1
Family: CYP24, CYP26 and CYP27 families
Genes: human CYP27B1; mouse Cyp27b1; rat Cyp27b1